Text mining of the figure suggests these Homo sapiens genes: EGFR, MTOR, SRC

Caption: Cellular signalings and mechanisms of integrin-mediated drug resistance in cancer cells. Activated integrins promote multiple intracellular signaling pathways in cancer cells. Interaction of β1 integrin with annexin A6 secreted by cancer-associated fibroblasts (CAFs) stabilizes β1 integrin on the cell surface of cancer cells, which activates the FAK/YAP signaling pathway. Interaction of α-actinin 1 with β1 integrin activates β-catenin signaling through the β1 integrin-mediated FAK/PI3K/AKT pathway. Stanniocalcin 1 binds directly to β6 integrin to activate the αvβ6 integrin-mediated PI3K signaling pathway. The interaction of lipocalin 2 with β3 integrin results in increased αvβ3 integrin stability, which in turn triggers the activation of the Src/Akt/ERK signaling pathway. These signals then induce pro-survival and anti-apoptotic signals, resulting in the acquisition of drug resistance in cancer cells
Paper: Integrins in Cancer Drug Resistance: Molecular Mechanisms and Clinical Implications. Yoshinobu Kariya, et al. Int J Mol Sci. 2025 Apr;26(7). PMC11989024, F3
Pathway figure: Cellular signalings and mechanisms of integrin-mediated drug resistance in cancer cells
